S-(4-Methylthiobutylthiohydroximoyl)-L-cysteine (cpd17432) in ModelSEED biochemistry

formula C8H16N2O3S2, charge 0; SMILES CSCCC/C(=N/O)SC[C@H]([NH3+])C(=O)[O-]; InChIKey RHJXZAWQBJGJJP-FQUWQITNSA-N

KEGG C17242

Formed in:
- NADPH + O2 + H+ + L-Cysteine + 4-Methylthiobutanaldoxime => 2 H2O + NADP + S-(4-Methylthiobutylthiohydroximoyl)-L-cysteine (rxn14273, EC 1.14.-.-)
Consumed in:
- H2O + S-(4-Methylthiobutylthiohydroximoyl)-L-cysteine => NH3 + Pyruvate + H+ + 4-Methylthiobutylthiohydroximate (rxn14339, EC 4.4.1.-)